Automatic matches of the figure's words to Homo sapiens gene names (unchecked): PTPRF, RHOD, C3, RHOA, ROCK2, ROCK1, ACTA1, ACTA2, ACTG1, ACTB, ACTC1, ACTG2

Caption: The Rho A signalling cascade is often targeted to induce neurite outgrowth in vitro. In vitro stem cell–based models of neurite outgrowth have provided an opportunity to study the molecular pathways that induce neurite inhibition within a variety of neurological disorders. It is now thought that in the glial scar that forms following damage to the spinal cord chondroitin sulphate proteoglycans (CSPGs) activate Rho A signalling through a receptor-dependent mechanism which ultimately results in the activation of downstream Rho-associated protein kinase (ROCK). Activation of this signalling pathway in turn results in the stabilisation of actin filaments inducing growth cone collapse and neurite retraction. In vitro neurite outgrowth models have allowed for the screening of potential inhibitors of this pathway and have resulted in the identification of compounds that can induce recovery of neurite growth in an inhibitory environment. These include inhibitors of Rho A such as C3 transferase and ibuprofen and also inhibitors of ROCK such as Y-27632 and fasudil.
Paper: The utility of stem cells for neural regeneration. Kirsty Goncalves, et al. Brain Neurosci Adv. 2018 Jan-Dec;2:2398212818818071. PMC7058206, F2
Pathway figure: Rho A signalling cascade is often targeted to induce neurite outgrowth in vitro
